Activation of the cGAS-cGAMP-STING pathway mediates obesity-induced inflammation and metabolic disorders
The cGAS-cGAMP-STING Pathway: A Molecular Link Between Immunity and Metabolism. Juli Bai, et al. Diabetes. 2019 Jun;68(6):1099-1108. PMC6610018, Figure 2

Activation of the cGAS-cGAMP-STING pathway mediates obesity-induced inflammation and metabolic disorders. Obesity reduces the expression levels of disulfide bond A oxidoreductase-like protein (DsbA-L) in adipose tissue, leading to mitochondrial stress and subsequent mtDNA release into the cytosol. Aberrant localization of mtDNA in the cytosol activates the cGAS-cGAMP-STING pathway, leading to enhanced inflammatory gene expression and insulin resistance. Phosphorylated and activated TBK1 exerts a feedback inhibitory role by promoting STING ubiquitination and degradation or stimulating phosphorylation-dependent degradation of NF-κB–inducing kinase (NIK), thus attenuating cGAS-cGAMP-STING–mediated inflammatory response.

Candidate Homo sapiens genes, from OCR of the figure and alias matching: IRF3, CGAS, TBK1
